Interference of the metabolic pathway analysis in the control and model groups
Detecting serum and urine metabolic profile changes of CCl4-liver fibrosis in rats at 12 weeks based on gas chromatography-mass spectrometry. Jiarong Gao, et al. Exp Ther Med. 2017 Aug;14(2):1496-1504. PMC5525970, F5

Interference of the metabolic pathway analysis in the control and model groups. Red text denotes the endogenous metabolites used to explain the possible metabolic pathways, and box plot of endogenous metabolites next to its metabolic pathways. CCl4, carbon tetrachloride; Acetyl-CoA, Acetyl coenzyme A; RAAS, Renin-Angiotensin-Aldosterone System; ATP, adenosine triphosphate; CTP, Cytidine triphosphate; CDP, Cytidine diphosphate; dCDP, deoxygenation cytidine diphosphate; dCMP, deoxygenation adenosine monophosphate; dUMP, deoxygenation uridine monophosphate; UTP, uridine triphosphate; UMP, uridine monophosphate; FADH2, flavine adenine dinucleotide 2; NADH, reduced form of nicotinamide-adenine dinucleotid; Cps-II, carbamyl phosphate synthetase-II; GSSG: oxidized glutathione; GSH: glutathione; TCA: tricarboxylic acid cycle.
